Map illustrating the most predominant disturbed metabolic pathway of significantly changed metabolites between different dosage of Mn-doped ZnS QDs and controls at 24 hrs and 7 days
Toxicity and serum metabolomics investigation of Mn-doped ZnS quantum dots in mice. Yanjie Yang, et al. Int J Nanomedicine. 2019;14:6297-6311. PMC6689551, F6

Map illustrating the most predominant disturbed metabolic pathway of significantly changed metabolites between different dosage of Mn-doped ZnS QDs and controls at 24 hrs and 7 days. LD: empty triangle, HD: filled triangle, LW: empty arrow and HW: filled arrow. The up shapes represent up-regulation and down shapes represent down-regulation of the metabolites in Mn-doped ZnS QDs-treated mice.Abbreviations: QDS, quantum dots; CoA, coenzyme A; TCA, tricarboxylic acid cycle; LD: 2 mg/kg Mn-doped ZnS QD at 24 hrs; HD, 20 mg/kg Mn-doped ZnS QDs at 24 hrs; LW: 2 mg/kg Mn-doped ZnS QD at 7 days; HW, 20 mg/kg Mn-doped ZnS QDs at 7 days.
